A logical model


Species
- FAS/FASL_complex: symbol csa2; levels 0-1; fixed
- BAD/BBC3/BCL2L11_complex: symbol csa3; levels 0-1
- Apoptosome_complex: symbol csa5; levels 0-1
- TNF/TNFRSF1A_complex: symbol csa1; levels 0-1; fixed
- TRADD/FADD_complex: symbol csa6; levels 0-1
- BCL2/MCL1/BCL2L1_complex: symbol csa11; levels 0-1
- FADD: symbol sa10; levels 0-1
- CASP8: symbol sa14; levels 0-1
- CASP3: symbol sa17; levels 0-1
- CASP9_Cytoplasm: symbol sa19; levels 0-1
- BID: symbol sa23; levels 0-1
- CYCS: symbol sa25; levels 0-1
- APAF1: symbol sa27; levels 0-1; fixed
- AKT1: symbol sa29; levels 0-1
- BAX: symbol sa31; levels 0-1
- CASP7: symbol sa40; levels 0-1
- Apoptosis_phenotype: symbol sa41; levels 0-1
- M: symbol sa42; levels 0-1; fixed
- Orf7a: symbol sa43; levels 0-1; fixed
- TRADD: symbol sa44; levels 0-1; fixed
- CASP9_Cytoplasm: symbol sa47; levels 0-1; fixed
- Orf3a: symbol sa48; levels 0-1; fixed
- MAPK14: symbol sa50; levels 0-1
- E: symbol sa69; levels 0-1; fixed
- Orf3b: symbol sa72; levels 0-1; fixed
- Orf8a: symbol sa73; levels 0-1; fixed
- N: symbol sa74; levels 0-1; fixed
- Orf6: symbol sa75; levels 0-1; fixed
- S: symbol sa76; levels 0-1; fixed
- Orf9b: symbol sa77; levels 0-1; fixed
- BAD: symbol sa79; levels 0-1

Logical rules
- BAD/BBC3/BCL2L11_complex: level 1 if csa11 = 1; otherwise 0
   inputs: BCL2/MCL1/BCL2L1_complex (activates)
   PMID 31226023
- Apoptosome_complex: level 1 if sa25 = 1 and sa27 = 1 and sa47 = 1 and sa29 = 0; otherwise 0
   inputs: CYCS (activates), APAF1 (activates), CASP9_Cytoplasm (sa47) (activates), AKT1 (inhibits)
   PMID 31226023
- TRADD/FADD_complex: level 1 if sa10 = 1 and sa44 = 1 and csa1 = 1; otherwise 0
   inputs: FADD (activates), TRADD (activates), TNF/TNFRSF1A_complex (activates)
- BCL2/MCL1/BCL2L1_complex: level 1 if (sa43 = 1 or sa69 = 1) and sa79 = 0; otherwise 0
   inputs: Orf7a (activates), E (activates), BAD (inhibits)
   PMID 15694340
- FADD: level 1 if csa2 = 1; otherwise 0
   inputs: FAS/FASL_complex (activates)
   PMID 31226023
- CASP8: level 1 if sa10 = 1 or csa6 = 1; otherwise 0
   inputs: FADD (activates), TRADD/FADD_complex (activates)
   PMID 31226023
- CASP3: level 1 if sa14 = 1 or sa19 = 1; otherwise 0
   inputs: CASP8 (activates), CASP9_Cytoplasm (sa19) (activates)
   PMID 31226023
- CASP9_Cytoplasm (sa19): level 1 if csa5 = 1 and sa29 = 0; otherwise 0
   inputs: Apoptosome_complex (activates), AKT1 (inhibits)
   PMID 31226023
- BID: level 1 if sa14 = 1; otherwise 0
   inputs: CASP8 (activates)
   PMID 31226023
- CYCS: level 1 if sa50 = 1; otherwise 0
   inputs: MAPK14 (activates)
   PMID 31226023
- AKT1: level 1 if sa42 = 0; otherwise 0
   inputs: M (inhibits)
   PMID 31226023
- BAX: level 1 if (sa23 = 1 or csa3 = 1) and csa11 = 0; otherwise 0
   inputs: BID (activates), BAD/BBC3/BCL2L11_complex (activates), BCL2/MCL1/BCL2L1_complex (inhibits)
   PMID 31226023
- CASP7: level 1 if sa19 = 1 or sa14 = 1; otherwise 0
   inputs: CASP9_Cytoplasm (sa19) (activates), CASP8 (activates)
   PMID 31226023
- Apoptosis_phenotype: level 1 if sa40 = 1 or sa72 = 1 or sa73 = 1 or sa74 = 1 or sa76 = 1 or sa77 = 1 or sa75 = 1 or sa17 = 1; otherwise 0
   inputs: CASP7 (activates), Orf3b (activates), Orf8a (activates), N (activates), S (activates), Orf9b (activates), Orf6 (activates), CASP3 (activates)
   PMID 31226023, PMID 31226023, PMID 31226023, PMID 31226023, PMID 31226023, PMID 31226023
- MAPK14: level 1 if sa48 = 1; otherwise 0
   inputs: Orf3a (activates)
   PMID 31226023
- BAD: level 1 if sa29 = 0; otherwise 0
   inputs: AKT1 (inhibits)
   PMID 15694340
   Signor

This is Apoptosis (SBML model, repository sybila/biodivine-boolean-models).